MEG3 (Homo sapiens): relations recorded in Comparative Toxicogenomics Database
Gene-to-gene relations here were derived automatically, often by joining two papers through a shared chemical. They need not mean that one gene acts on the other.

MEG3 changes the state of AKT1 [PMID 32057180, 33895847]; CASP3 [PMID 32057180, 34520792]; MAP1LC3B [PMID 34608745]; MTOR [PMID 33895847]; NFKBIA [PMID 32057180]; PIK3C3 [PMID 32057180]; PIK3R1 [PMID 33895847]; RB1 [PMID 34520792]; RELA [PMID 32057180].
MEG3 controls expression of ACTA2 [PMID 33547861]; BAX [PMID 32057180]; BCL2 [PMID 32057180]; BCL2L1 [PMID 34520792]; BECN1 [PMID 34608745]; CCND1 [PMID 32057180]; CDH1 [PMID 31003765, 33547861]; CDH2 [PMID 31003765]; CDKN1A [PMID 34520792]; COL1A2 [PMID 33895847]; CXCL1 [PMID 35006638]; CXCL2 [PMID 35006638]; E2F1 [PMID 34520792]; FN1 [PMID 33547861]; GLI1 [PMID 34608745]; IFNG [PMID 35006638]; IL10 [PMID 35006638]; IL1B [PMID 35006638]; IL6 [PMID 35006638]; PKM [PMID 31003765]; PTCH1 [PMID 34608745]; SHH [PMID 34608745]; SMO [PMID 34608745]; SQSTM1 [PMID 34608745]; TGFB1 [PMID 33547861, 33895847, 35006638].
MEG3 controls expression of TNF [PMID 35006638]; TP53 [PMID 32057180]; VIM [PMID 31003765, 33547861].
MEG3 has its expression controlled by NOG [PMID 27188386]; PKM [PMID 31003765].
MEG3 is affected by 2,2',4,4'-Tetrabromodiphenyl ether [PMID 19095052]; 5-aza-2'-deoxycytidine [PMID 19559774, 34520792]; Aflatoxin B2 alpha [PMID 30157460]; Arsenic [PMID 25304211, 26772154, 32525701]; Arsenic Trioxide [PMID 31003765]; CGP 52608 [PMID 28238834]; DDT [PMID 25014179]; N,N-diethyl-m-toluamide [PMID 28991164]; N-methyl-4-phenylpyridinium [PMID 24810058]; S-Adenosyl-L-methionine [PMID 33033900]; Schizandrin A [PMID 32057180]; aflatoxin B1 [PMID 27153756]; aldehyde [PMID 25014914]; benzo[a]pyrene [PMID 27901495]; benzo[a]pyrene diol epoxide I [PMID 20382639]; benzo[e]pyrene [PMID 30157460]; bisphenol A [PMID 31601247]; butanal [PMID 26079696]; cadmium atom [PMID 31528362]; cadmium dichloride [PMID 34520792]; calcitriol [PMID 26485663]; cisplatin [PMID 27392435]; cobalt dichloride [PMID 33175458]; dorsomorphin [PMID 27188386]; doxorubicin [PMID 29803840].
MEG3 is affected by fipronil [PMID 28991164]; folic acid [PMID 21867686, 25629700]; fulvestrant [PMID 31601247]; gold molecular entity [PMID 34973136]; lead(0) [PMID 28123784]; methapyrilene [PMID 30157460]; methylisothiazolinone [PMID 31629900]; methylmercury chloride [PMID 34089799]; pentanal [PMID 26079696]; perfluorooctane-1-sulfonic acid [PMID 27153767]; phenobarbital [PMID 19270015, 19482888, 23091169, 24690595, 28541575]; polychlorobiphenyl [PMID 21334430]; propanal [PMID 26079696]; tebuconazole [PMID 30458266]; trichostatin A [PMID 24935251, 26272509, 27188386]; valproic acid [PMID 23179753, 24383497, 26272509, 27188386, 29154799].
MEG3 is in a complex with RORA.